# (S)-Cheilanthifoline
KEGG compound C05174
Also called: (6aS)-6,6a,11,14-Tetrahydro-8-methoxy-12H-benzo[a]-1,3-benzodioxolo[4,5-g]quinolizim-9-ol

Properties:
- Formula: C19H19NO4
- Exact mass: 325.1314
- Mol weight: 325.36

Reactions:
- (S)-Scoulerine + [Reduced NADPH---hemoprotein reductase] + Oxygen <=> (S)-Cheilanthifoline + [Oxidized NADPH---hemoprotein reductase] + 2 H2O (R03834, EC 1.14.19.65)
- (S)-Cheilanthifoline + [Reduced NADPH---hemoprotein reductase] + Oxygen <=> Stylopine + [Oxidized NADPH---hemoprotein reductase] + 2 H2O (R04690, EC 1.14.19.64)

Pathways:
- Isoquinoline alkaloid biosynthesis (map00950)
- Metabolic pathways (map01100)
- Biosynthesis of secondary metabolites (map01110)

Modules:
- Sanguinarine biosynthesis, (S)-reticuline => sanguinarine (M00945)

Classification:
- Phytochemical compounds > Alkaloids > Alkaloids derived from tyrosine > Isoquinoline alkaloids

Cross-references:
- CAS: 483-44-3
- PubChem: 7585
- ChEBI: 16233
- KNApSAcK: C00026087
- J-GLOBAL: J12.996H
